Organism: Homo sapiens
Source: CellPhoneDB, functional category of intercellular communication
Parent category: receptor

Members (1):
1. PECAM1

Category: inflammation